enabled by SNC1 Scer
Organism: Saccharomyces cerevisiae S288C
Type: Gene Ontology causal activity model
Gene products: SNC1

Other statements:
- SNC1 (located in trans-Golgi network) [direct assay: PMID 36125415]